# Pigf
Organism: Mus musculus
Protein name: GPI ethanolamine phosphate transferase, stabilizing subunit

Ligands in cell-cell communication lists:
- Flt1 (Vascular endothelial growth factor receptor 1): listed by Baccin 2020; membrane ligand; curators' verdict: incorrect